Pathway: UDP-4-deoxy-4-formamido-beta-L-arabinose biosynthesis
Organism: Escherichia coli (strain K12)

Class: Nucleotide-sugar biosynthesis

Sub-pathway: UDP-4-deoxy-4-formamido-beta-L-arabinose from UDP-alpha-D-glucuronate
Step 1 of 3: Bifunctional polymyxin resistance protein ArnA, gene arnA (b2255), UniProt P77398, EC 2.1.2.13, 1.1.1.305
  UDP-alpha-D-glucuronate + NAD(+) => UDP-beta-L-threo-pentopyranos-4-ulose + CO2 + NADH [RHEA:24702] PMID:15491143
  UDP-4-amino-4-deoxy-beta-L-arabinose + (6R)-10-formyltetrahydrofolate => UDP-4-deoxy-4-formamido-beta-L-arabinose + (6S)-5,6,7,8-tetrahydrofolate + H(+) [RHEA:24706] PMID:15807526
  Evidence for the pathway: experimental (PMID:17928292)
Step 2 of 3: UDP-4-amino-4-deoxy-L-arabinose--oxoglutarate aminotransferase, gene arnB (b2253), UniProt P77690, EC 2.6.1.87
  UDP-4-amino-4-deoxy-beta-L-arabinose + 2-oxoglutarate = UDP-beta-L-threo-pentopyranos-4-ulose + L-glutamate [RHEA:24710] PMID:12704196
  Cofactors: pyridoxal 5'-phosphate
  Evidence for the pathway: experimental (PMID:17928292)
Step 3 of 3: Bifunctional polymyxin resistance protein ArnA, gene arnA (b2255), UniProt P77398, EC 2.1.2.13, 1.1.1.305
  UDP-alpha-D-glucuronate + NAD(+) => UDP-beta-L-threo-pentopyranos-4-ulose + CO2 + NADH [RHEA:24702] PMID:15491143
  UDP-4-amino-4-deoxy-beta-L-arabinose + (6R)-10-formyltetrahydrofolate => UDP-4-deoxy-4-formamido-beta-L-arabinose + (6S)-5,6,7,8-tetrahydrofolate + H(+) [RHEA:24706] PMID:15807526
  Function: Bifunctional enzyme that catalyzes the oxidative decarboxylation of UDP-glucuronic acid (UDP-GlcUA) to UDP-4-keto-arabinose (UDP-Ara4O) and the addition of a formyl group to UDP-4-amino-4-deoxy-L-arabinose (UDP-L-Ara4N) to form UDP-L-4-formamido-arabinose (UDP-L-Ara4FN). The modified arabinose is attached to lipid A and is required for resistance to polymyxin and cationic antimicrobial peptides.
  Evidence for the pathway: experimental (PMID:17928292)
